Canonical stress granule assembly pathway
Stress granules, RNA-binding proteins and polyglutamine diseases: too much aggregation?. Adriana Marcelo, et al. Cell Death Dis. 2021 Jun;12(6):592. PMC8187637, F2

(1) Formation of stress granules (SGs) can be triggered by diverse cell damaging conditions, including viral infection, oxidative stress, heat shock, nutrient deprivation, ultraviolet radiation or proteotoxic stress. Particular stress conditions are detected by specific kinases—protein kinase R (PKR), haem-regulated inhibitor (HRI), general control non-derepressible-2 (GCN2) and pancreatic eIF2α kinase (PEF)—that then become activated and (2) phosphorylate eukaryotic translation initiation factor 2 subunit alpha (eIF2α). (3) eIF2α is involved in the formation of translation initiation complexes and, when phosphorylated, leads to dissociation of these complexes and to translational arrest. (4) mRNAs, 40S ribosomal subunits, and proteins involved in translation start to accumulate and to assemble together, along with other proteins that are recruited to the forming SGs. This primary aggregation process produces a stable SG core. RNA-binding proteins (RBPs) that constitute SG cores include ras GTPase-activating protein-binding protein 1 (G3BP1), T-cell intracellular antigen-1 (TIA-1), tristetraprolin (TTP) and fragile X mental retardation protein (FMRP). (5) A secondary aggregation step resulting from additional, albeit weaker, intermolecular interactions originate the shell of the SGs. RBPs recruited in this step include heterogenous nuclear ribonucleoprotein A0 (hnRNPA0), hnRNPA1, hnRNPA2B1 and RNA-binding protein EWS (EWSR1). (6) When stress conditions abate, SGs are either disassembled by molecular chaperons or (7) are cleared by autophagy. (8) Disassembly allows for a rapid recovery of protein synthesis.

Text mining of the figure suggests these Homo sapiens genes: EIF2A, HNRNPA1, HNRNPA0, EWSR1, HNRNPA2B1, G3BP1
